Hexachlorocyclohexane (part 1 of 3)
Gadus morhua, Comparative Toxicogenomics Database, MeSH D001556

Interactions in context:
- [Aroclors co-treated with Hydrocarbons, Chlorinated co-treated with Hexachlorocyclohexane co-treated with Toxaphene co-treated with Chlordan] results in increased expression of AACS mRNA (PMID 37528559)
- [Aroclors co-treated with Hydrocarbons, Chlorinated co-treated with Hexachlorocyclohexane co-treated with Toxaphene co-treated with Chlordan] results in increased expression of AAMP mRNA (PMID 37528559)
- [Aroclors co-treated with Hydrocarbons, Chlorinated co-treated with Hexachlorocyclohexane co-treated with Toxaphene co-treated with Chlordan] results in increased expression of AAR2 mRNA (PMID 37528559)
- [Aroclors co-treated with Hydrocarbons, Chlorinated co-treated with Hexachlorocyclohexane co-treated with Toxaphene co-treated with Chlordan] results in increased expression of ABCA1B mRNA (PMID 37528559)
- [Aroclors co-treated with Hydrocarbons, Chlorinated co-treated with Hexachlorocyclohexane co-treated with Toxaphene co-treated with Chlordan] results in increased expression of ABCF1 mRNA (PMID 37528559)
- [Aroclors co-treated with Hydrocarbons, Chlorinated co-treated with Hexachlorocyclohexane co-treated with Toxaphene co-treated with Chlordan] results in decreased expression of ACACB mRNA (PMID 37528559)
- [Aroclors co-treated with Hydrocarbons, Chlorinated co-treated with Hexachlorocyclohexane co-treated with Toxaphene co-treated with Chlordan] results in increased expression of ACAD9 mRNA (PMID 37528559)
- [Aroclors co-treated with Hydrocarbons, Chlorinated co-treated with Hexachlorocyclohexane co-treated with Toxaphene co-treated with Chlordan] results in increased expression of ADPGK2 mRNA (PMID 37528559)
- [Aroclors co-treated with Hydrocarbons, Chlorinated co-treated with Hexachlorocyclohexane co-treated with Toxaphene co-treated with Chlordan] results in increased expression of AHSA1B mRNA (PMID 37528559)
- [Aroclors co-treated with Hydrocarbons, Chlorinated co-treated with Hexachlorocyclohexane co-treated with Toxaphene co-treated with Chlordan] results in increased expression of AKTIP mRNA (PMID 37528559)
- [Aroclors co-treated with Hydrocarbons, Chlorinated co-treated with Hexachlorocyclohexane co-treated with Toxaphene co-treated with Chlordan] results in increased expression of ALG5 mRNA (PMID 37528559)
- [Aroclors co-treated with Hydrocarbons, Chlorinated co-treated with Hexachlorocyclohexane co-treated with Toxaphene co-treated with Chlordan] results in decreased expression of AMACR mRNA (PMID 37528559)
- [Aroclors co-treated with Hydrocarbons, Chlorinated co-treated with Hexachlorocyclohexane co-treated with Toxaphene co-treated with Chlordan] results in decreased expression of ANKS3 mRNA (PMID 37528559)
- [Aroclors co-treated with Hydrocarbons, Chlorinated co-treated with Hexachlorocyclohexane co-treated with Toxaphene co-treated with Chlordan] results in increased expression of AP3B1A mRNA (PMID 37528559)
- [Aroclors co-treated with Hydrocarbons, Chlorinated co-treated with Hexachlorocyclohexane co-treated with Toxaphene co-treated with Chlordan] results in increased expression of AP3M2 mRNA (PMID 37528559)
- [Aroclors co-treated with Hydrocarbons, Chlorinated co-treated with Hexachlorocyclohexane co-treated with Toxaphene co-treated with Chlordan] results in increased expression of AP3S1 mRNA (PMID 37528559)
- [Aroclors co-treated with Hydrocarbons, Chlorinated co-treated with Hexachlorocyclohexane co-treated with Toxaphene co-treated with Chlordan] results in increased expression of APH1B mRNA (PMID 37528559)
- [Aroclors co-treated with Hydrocarbons, Chlorinated co-treated with Hexachlorocyclohexane co-treated with Toxaphene co-treated with Chlordan] results in decreased expression of APLNRA mRNA (PMID 37528559)
- [Aroclors co-treated with Hydrocarbons, Chlorinated co-treated with Hexachlorocyclohexane co-treated with Toxaphene co-treated with Chlordan] results in increased expression of ARCN1B mRNA (PMID 37528559)
- [Aroclors co-treated with Hydrocarbons, Chlorinated co-treated with Hexachlorocyclohexane co-treated with Toxaphene co-treated with Chlordan] results in decreased expression of ARFIP1 mRNA (PMID 37528559)
- [Aroclors co-treated with Hydrocarbons, Chlorinated co-treated with Hexachlorocyclohexane co-treated with Toxaphene co-treated with Chlordan] results in decreased expression of ARHGEF11 mRNA (PMID 37528559)
- [Aroclors co-treated with Hydrocarbons, Chlorinated co-treated with Hexachlorocyclohexane co-treated with Toxaphene co-treated with Chlordan] results in increased expression of ARL8BA mRNA (PMID 37528559)
- [Aroclors co-treated with Hydrocarbons, Chlorinated co-treated with Hexachlorocyclohexane co-treated with Toxaphene co-treated with Chlordan] results in increased expression of ASAH1B mRNA (PMID 37528559)
- [Aroclors co-treated with Hydrocarbons, Chlorinated co-treated with Hexachlorocyclohexane co-treated with Toxaphene co-treated with Chlordan] results in increased expression of ASCC3 mRNA (PMID 37528559)
- [Aroclors co-treated with Hydrocarbons, Chlorinated co-treated with Hexachlorocyclohexane co-treated with Toxaphene co-treated with Chlordan] results in increased expression of ASNS mRNA (PMID 37528559)
- [Aroclors co-treated with Hydrocarbons, Chlorinated co-treated with Hexachlorocyclohexane co-treated with Toxaphene co-treated with Chlordan] results in increased expression of ATAD3 mRNA (PMID 37528559)
- [Aroclors co-treated with Hydrocarbons, Chlorinated co-treated with Hexachlorocyclohexane co-treated with Toxaphene co-treated with Chlordan] results in increased expression of ATP11C mRNA (PMID 37528559)
- [Aroclors co-treated with Hydrocarbons, Chlorinated co-treated with Hexachlorocyclohexane co-treated with Toxaphene co-treated with Chlordan] results in increased expression of ATP13A1 mRNA (PMID 37528559)
- [Aroclors co-treated with Hydrocarbons, Chlorinated co-treated with Hexachlorocyclohexane co-treated with Toxaphene co-treated with Chlordan] results in increased expression of ATP2A2B mRNA (PMID 37528559)
- [Aroclors co-treated with Hydrocarbons, Chlorinated co-treated with Hexachlorocyclohexane co-treated with Toxaphene co-treated with Chlordan] results in increased expression of ATP6AP2 mRNA (PMID 37528559)
- [Aroclors co-treated with Hydrocarbons, Chlorinated co-treated with Hexachlorocyclohexane co-treated with Toxaphene co-treated with Chlordan] results in increased expression of ATP6V0B mRNA (PMID 37528559)
- [Aroclors co-treated with Hydrocarbons, Chlorinated co-treated with Hexachlorocyclohexane co-treated with Toxaphene co-treated with Chlordan] results in increased expression of ATP6V1AB mRNA (PMID 37528559)
- [Aroclors co-treated with Hydrocarbons, Chlorinated co-treated with Hexachlorocyclohexane co-treated with Toxaphene co-treated with Chlordan] results in increased expression of ATP6V1BA mRNA (PMID 37528559)
- [Aroclors co-treated with Hydrocarbons, Chlorinated co-treated with Hexachlorocyclohexane co-treated with Toxaphene co-treated with Chlordan] results in decreased expression of ATXN2 mRNA (PMID 37528559)
- [Aroclors co-treated with Hydrocarbons, Chlorinated co-treated with Hexachlorocyclohexane co-treated with Toxaphene co-treated with Chlordan] results in increased expression of BACE2 mRNA (PMID 37528559)
- [Aroclors co-treated with Hydrocarbons, Chlorinated co-treated with Hexachlorocyclohexane co-treated with Toxaphene co-treated with Chlordan] results in increased expression of BCAS2 mRNA (PMID 37528559)
- [Aroclors co-treated with Hydrocarbons, Chlorinated co-treated with Hexachlorocyclohexane co-treated with Toxaphene co-treated with Chlordan] results in increased expression of BMS1 mRNA (PMID 37528559)
- [Aroclors co-treated with Hydrocarbons, Chlorinated co-treated with Hexachlorocyclohexane co-treated with Toxaphene co-treated with Chlordan] results in decreased expression of BRF1B mRNA (PMID 37528559)
- [Aroclors co-treated with Hydrocarbons, Chlorinated co-treated with Hexachlorocyclohexane co-treated with Toxaphene co-treated with Chlordan] results in increased expression of BRI3BP mRNA (PMID 37528559)
- [Aroclors co-treated with Hydrocarbons, Chlorinated co-treated with Hexachlorocyclohexane co-treated with Toxaphene co-treated with Chlordan] results in increased expression of C1QBP mRNA (PMID 37528559)
- [Aroclors co-treated with Hydrocarbons, Chlorinated co-treated with Hexachlorocyclohexane co-treated with Toxaphene co-treated with Chlordan] results in decreased expression of C6 mRNA (PMID 37528559)
- [Aroclors co-treated with Hydrocarbons, Chlorinated co-treated with Hexachlorocyclohexane co-treated with Toxaphene co-treated with Chlordan] results in increased expression of CALR mRNA (PMID 37528559)
- [Aroclors co-treated with Hydrocarbons, Chlorinated co-treated with Hexachlorocyclohexane co-treated with Toxaphene co-treated with Chlordan] results in increased expression of CALR3A mRNA (PMID 37528559)
- [Aroclors co-treated with Hydrocarbons, Chlorinated co-treated with Hexachlorocyclohexane co-treated with Toxaphene co-treated with Chlordan] results in increased expression of CALR3B mRNA (PMID 37528559)
- [Aroclors co-treated with Hydrocarbons, Chlorinated co-treated with Hexachlorocyclohexane co-treated with Toxaphene co-treated with Chlordan] results in increased expression of CANX mRNA (PMID 37528559)
- [Aroclors co-treated with Hydrocarbons, Chlorinated co-treated with Hexachlorocyclohexane co-treated with Toxaphene co-treated with Chlordan] results in increased expression of CAP2 mRNA (PMID 37528559)
- [Aroclors co-treated with Hydrocarbons, Chlorinated co-treated with Hexachlorocyclohexane co-treated with Toxaphene co-treated with Chlordan] results in increased expression of CARM1 mRNA (PMID 37528559)
- [Aroclors co-treated with Hydrocarbons, Chlorinated co-treated with Hexachlorocyclohexane co-treated with Toxaphene co-treated with Chlordan] results in increased expression of CARS1 mRNA (PMID 37528559)
- [Aroclors co-treated with Hydrocarbons, Chlorinated co-treated with Hexachlorocyclohexane co-treated with Toxaphene co-treated with Chlordan] results in decreased expression of CASPA mRNA (PMID 37528559)
- [Aroclors co-treated with Hydrocarbons, Chlorinated co-treated with Hexachlorocyclohexane co-treated with Toxaphene co-treated with Chlordan] results in increased expression of CCDC25 mRNA (PMID 37528559)
- [Aroclors co-treated with Hydrocarbons, Chlorinated co-treated with Hexachlorocyclohexane co-treated with Toxaphene co-treated with Chlordan] results in increased expression of CCDC43 mRNA (PMID 37528559)
- [Aroclors co-treated with Hydrocarbons, Chlorinated co-treated with Hexachlorocyclohexane co-treated with Toxaphene co-treated with Chlordan] results in decreased expression of CCNL1A mRNA (PMID 37528559)
- [Aroclors co-treated with Hydrocarbons, Chlorinated co-treated with Hexachlorocyclohexane co-treated with Toxaphene co-treated with Chlordan] results in increased expression of CCT2 mRNA (PMID 37528559)
- [Aroclors co-treated with Hydrocarbons, Chlorinated co-treated with Hexachlorocyclohexane co-treated with Toxaphene co-treated with Chlordan] results in increased expression of CCT6A mRNA (PMID 37528559)
- [Aroclors co-treated with Hydrocarbons, Chlorinated co-treated with Hexachlorocyclohexane co-treated with Toxaphene co-treated with Chlordan] results in increased expression of CCT8 mRNA (PMID 37528559)
- [Aroclors co-treated with Hydrocarbons, Chlorinated co-treated with Hexachlorocyclohexane co-treated with Toxaphene co-treated with Chlordan] results in increased expression of CELA1 mRNA (PMID 37528559)
- [Aroclors co-treated with Hydrocarbons, Chlorinated co-treated with Hexachlorocyclohexane co-treated with Toxaphene co-treated with Chlordan] results in decreased expression of CFAP410 mRNA (PMID 37528559)
- [Aroclors co-treated with Hydrocarbons, Chlorinated co-treated with Hexachlorocyclohexane co-treated with Toxaphene co-treated with Chlordan] results in decreased expression of CGNL1 mRNA (PMID 37528559)
- [Aroclors co-treated with Hydrocarbons, Chlorinated co-treated with Hexachlorocyclohexane co-treated with Toxaphene co-treated with Chlordan] results in increased expression of CHKB mRNA (PMID 37528559)
- [Aroclors co-treated with Hydrocarbons, Chlorinated co-treated with Hexachlorocyclohexane co-treated with Toxaphene co-treated with Chlordan] results in decreased expression of CLASRP mRNA (PMID 37528559)
- [Aroclors co-treated with Hydrocarbons, Chlorinated co-treated with Hexachlorocyclohexane co-treated with Toxaphene co-treated with Chlordan] results in increased expression of CLGN mRNA (PMID 37528559)
- [Aroclors co-treated with Hydrocarbons, Chlorinated co-treated with Hexachlorocyclohexane co-treated with Toxaphene co-treated with Chlordan] results in decreased expression of CLK2A mRNA (PMID 37528559)
- [Aroclors co-treated with Hydrocarbons, Chlorinated co-treated with Hexachlorocyclohexane co-treated with Toxaphene co-treated with Chlordan] results in increased expression of CLPTM1L mRNA (PMID 37528559)
- [Aroclors co-treated with Hydrocarbons, Chlorinated co-treated with Hexachlorocyclohexane co-treated with Toxaphene co-treated with Chlordan] results in increased expression of CLTB mRNA (PMID 37528559)
- [Aroclors co-treated with Hydrocarbons, Chlorinated co-treated with Hexachlorocyclohexane co-treated with Toxaphene co-treated with Chlordan] results in increased expression of CMPK mRNA (PMID 37528559)
- [Aroclors co-treated with Hydrocarbons, Chlorinated co-treated with Hexachlorocyclohexane co-treated with Toxaphene co-treated with Chlordan] results in increased expression of COPB1 mRNA (PMID 37528559)
- [Aroclors co-treated with Hydrocarbons, Chlorinated co-treated with Hexachlorocyclohexane co-treated with Toxaphene co-treated with Chlordan] results in increased expression of COPB2 mRNA (PMID 37528559)
- [Aroclors co-treated with Hydrocarbons, Chlorinated co-treated with Hexachlorocyclohexane co-treated with Toxaphene co-treated with Chlordan] results in increased expression of CPA4 mRNA (PMID 37528559)
- [Aroclors co-treated with Hydrocarbons, Chlorinated co-treated with Hexachlorocyclohexane co-treated with Toxaphene co-treated with Chlordan] results in increased expression of CPA5 mRNA (PMID 37528559)
- [Aroclors co-treated with Hydrocarbons, Chlorinated co-treated with Hexachlorocyclohexane co-treated with Toxaphene co-treated with Chlordan] results in increased expression of CPB1 mRNA (PMID 37528559)
- [Aroclors co-treated with Hydrocarbons, Chlorinated co-treated with Hexachlorocyclohexane co-treated with Toxaphene co-treated with Chlordan] results in decreased expression of CPEB1B mRNA (PMID 37528559)
- [Aroclors co-treated with Hydrocarbons, Chlorinated co-treated with Hexachlorocyclohexane co-treated with Toxaphene co-treated with Chlordan] results in decreased expression of CPT1A2B mRNA (PMID 37528559)
- [Aroclors co-treated with Hydrocarbons, Chlorinated co-treated with Hexachlorocyclohexane co-treated with Toxaphene co-treated with Chlordan] results in increased expression of CRELD2 mRNA (PMID 37528559)
- [Aroclors co-treated with Hydrocarbons, Chlorinated co-treated with Hexachlorocyclohexane co-treated with Toxaphene co-treated with Chlordan] results in increased expression of CSNK1A1 mRNA (PMID 37528559)
- [Aroclors co-treated with Hydrocarbons, Chlorinated co-treated with Hexachlorocyclohexane co-treated with Toxaphene co-treated with Chlordan] results in increased expression of CTPS1B mRNA (PMID 37528559)
- [Aroclors co-treated with Hydrocarbons, Chlorinated co-treated with Hexachlorocyclohexane co-treated with Toxaphene co-treated with Chlordan] results in decreased expression of DAPL1 mRNA (PMID 37528559)
- [Aroclors co-treated with Hydrocarbons, Chlorinated co-treated with Hexachlorocyclohexane co-treated with Toxaphene co-treated with Chlordan] results in decreased expression of DCAF15 mRNA (PMID 37528559)
- [Aroclors co-treated with Hydrocarbons, Chlorinated co-treated with Hexachlorocyclohexane co-treated with Toxaphene co-treated with Chlordan] results in increased expression of DCTN2 mRNA (PMID 37528559)
- [Aroclors co-treated with Hydrocarbons, Chlorinated co-treated with Hexachlorocyclohexane co-treated with Toxaphene co-treated with Chlordan] results in decreased expression of DCXR mRNA (PMID 37528559)
- [Aroclors co-treated with Hydrocarbons, Chlorinated co-treated with Hexachlorocyclohexane co-treated with Toxaphene co-treated with Chlordan] results in increased expression of DDAH2 mRNA (PMID 37528559)
- [Aroclors co-treated with Hydrocarbons, Chlorinated co-treated with Hexachlorocyclohexane co-treated with Toxaphene co-treated with Chlordan] results in increased expression of DDX1 mRNA (PMID 37528559)
- [Aroclors co-treated with Hydrocarbons, Chlorinated co-treated with Hexachlorocyclohexane co-treated with Toxaphene co-treated with Chlordan] results in increased expression of DDX23 mRNA (PMID 37528559)
- [Aroclors co-treated with Hydrocarbons, Chlorinated co-treated with Hexachlorocyclohexane co-treated with Toxaphene co-treated with Chlordan] results in decreased expression of DDX42 mRNA (PMID 37528559)
- [Aroclors co-treated with Hydrocarbons, Chlorinated co-treated with Hexachlorocyclohexane co-treated with Toxaphene co-treated with Chlordan] results in decreased expression of DEPDC5 mRNA (PMID 37528559)
- [Aroclors co-treated with Hydrocarbons, Chlorinated co-treated with Hexachlorocyclohexane co-treated with Toxaphene co-treated with Chlordan] results in increased expression of DHRS11A mRNA (PMID 37528559)
- [Aroclors co-treated with Hydrocarbons, Chlorinated co-treated with Hexachlorocyclohexane co-treated with Toxaphene co-treated with Chlordan] results in increased expression of DIS3 mRNA (PMID 37528559)
- [Aroclors co-treated with Hydrocarbons, Chlorinated co-treated with Hexachlorocyclohexane co-treated with Toxaphene co-treated with Chlordan] results in increased expression of DNAJB11 mRNA (PMID 37528559)
- [Aroclors co-treated with Hydrocarbons, Chlorinated co-treated with Hexachlorocyclohexane co-treated with Toxaphene co-treated with Chlordan] results in increased expression of DNAJC11A mRNA (PMID 37528559)
- [Aroclors co-treated with Hydrocarbons, Chlorinated co-treated with Hexachlorocyclohexane co-treated with Toxaphene co-treated with Chlordan] results in decreased expression of DOCK10 mRNA (PMID 37528559)
- [Aroclors co-treated with Hydrocarbons, Chlorinated co-treated with Hexachlorocyclohexane co-treated with Toxaphene co-treated with Chlordan] results in decreased expression of DPEP2 mRNA (PMID 37528559)
- [Aroclors co-treated with Hydrocarbons, Chlorinated co-treated with Hexachlorocyclohexane co-treated with Toxaphene co-treated with Chlordan] results in increased expression of DYNC1H1 mRNA (PMID 37528559)
- [Aroclors co-treated with Hydrocarbons, Chlorinated co-treated with Hexachlorocyclohexane co-treated with Toxaphene co-treated with Chlordan] results in increased expression of EBNA1BP2 mRNA (PMID 37528559)
- [Aroclors co-treated with Hydrocarbons, Chlorinated co-treated with Hexachlorocyclohexane co-treated with Toxaphene co-treated with Chlordan] results in increased expression of EDEM1 mRNA (PMID 37528559)
- [Aroclors co-treated with Hydrocarbons, Chlorinated co-treated with Hexachlorocyclohexane co-treated with Toxaphene co-treated with Chlordan] results in increased expression of EFTUD2 mRNA (PMID 37528559)
- [Aroclors co-treated with Hydrocarbons, Chlorinated co-treated with Hexachlorocyclohexane co-treated with Toxaphene co-treated with Chlordan] results in increased expression of EIF2S2 mRNA (PMID 37528559)
- [Aroclors co-treated with Hydrocarbons, Chlorinated co-treated with Hexachlorocyclohexane co-treated with Toxaphene co-treated with Chlordan] results in increased expression of EIF2S3 mRNA (PMID 37528559)
- [Aroclors co-treated with Hydrocarbons, Chlorinated co-treated with Hexachlorocyclohexane co-treated with Toxaphene co-treated with Chlordan] results in increased expression of EIF3BA mRNA (PMID 37528559)
- [Aroclors co-treated with Hydrocarbons, Chlorinated co-treated with Hexachlorocyclohexane co-treated with Toxaphene co-treated with Chlordan] results in increased expression of EIF3J mRNA (PMID 37528559)
- [Aroclors co-treated with Hydrocarbons, Chlorinated co-treated with Hexachlorocyclohexane co-treated with Toxaphene co-treated with Chlordan] results in increased expression of EIF4A1A mRNA (PMID 37528559)
- [Aroclors co-treated with Hydrocarbons, Chlorinated co-treated with Hexachlorocyclohexane co-treated with Toxaphene co-treated with Chlordan] results in increased expression of EIF4E1C mRNA (PMID 37528559)
- [Aroclors co-treated with Hydrocarbons, Chlorinated co-treated with Hexachlorocyclohexane co-treated with Toxaphene co-treated with Chlordan] results in increased expression of EIF4G1A mRNA (PMID 37528559)
- [Aroclors co-treated with Hydrocarbons, Chlorinated co-treated with Hexachlorocyclohexane co-treated with Toxaphene co-treated with Chlordan] results in increased expression of EIF6 mRNA (PMID 37528559)
- [Aroclors co-treated with Hydrocarbons, Chlorinated co-treated with Hexachlorocyclohexane co-treated with Toxaphene co-treated with Chlordan] results in increased expression of ELA2 mRNA (PMID 37528559)
- [Aroclors co-treated with Hydrocarbons, Chlorinated co-treated with Hexachlorocyclohexane co-treated with Toxaphene co-treated with Chlordan] results in increased expression of ELA3L mRNA (PMID 37528559)
- [Aroclors co-treated with Hydrocarbons, Chlorinated co-treated with Hexachlorocyclohexane co-treated with Toxaphene co-treated with Chlordan] results in increased expression of EMC1 mRNA (PMID 37528559)
- [Aroclors co-treated with Hydrocarbons, Chlorinated co-treated with Hexachlorocyclohexane co-treated with Toxaphene co-treated with Chlordan] results in increased expression of EML2 mRNA (PMID 37528559)
- [Aroclors co-treated with Hydrocarbons, Chlorinated co-treated with Hexachlorocyclohexane co-treated with Toxaphene co-treated with Chlordan] results in increased expression of ENPP6 mRNA (PMID 37528559)
- [Aroclors co-treated with Hydrocarbons, Chlorinated co-treated with Hexachlorocyclohexane co-treated with Toxaphene co-treated with Chlordan] results in increased expression of ERGIC3 mRNA (PMID 37528559)
- [Aroclors co-treated with Hydrocarbons, Chlorinated co-treated with Hexachlorocyclohexane co-treated with Toxaphene co-treated with Chlordan] results in increased expression of ERO1B mRNA (PMID 37528559)
- [Aroclors co-treated with Hydrocarbons, Chlorinated co-treated with Hexachlorocyclohexane co-treated with Toxaphene co-treated with Chlordan] results in increased expression of ERP44 mRNA (PMID 37528559)
- [Aroclors co-treated with Hydrocarbons, Chlorinated co-treated with Hexachlorocyclohexane co-treated with Toxaphene co-treated with Chlordan] results in decreased expression of ESRP2 mRNA (PMID 37528559)
- [Aroclors co-treated with Hydrocarbons, Chlorinated co-treated with Hexachlorocyclohexane co-treated with Toxaphene co-treated with Chlordan] results in decreased expression of FAM149B1 mRNA (PMID 37528559)
- [Aroclors co-treated with Hydrocarbons, Chlorinated co-treated with Hexachlorocyclohexane co-treated with Toxaphene co-treated with Chlordan] results in decreased expression of FAM184AA mRNA (PMID 37528559)
- [Aroclors co-treated with Hydrocarbons, Chlorinated co-treated with Hexachlorocyclohexane co-treated with Toxaphene co-treated with Chlordan] results in increased expression of FAM49AL mRNA (PMID 37528559)
- [Aroclors co-treated with Hydrocarbons, Chlorinated co-treated with Hexachlorocyclohexane co-treated with Toxaphene co-treated with Chlordan] results in increased expression of FAM98A mRNA (PMID 37528559)
- [Aroclors co-treated with Hydrocarbons, Chlorinated co-treated with Hexachlorocyclohexane co-treated with Toxaphene co-treated with Chlordan] results in increased expression of FARSA mRNA (PMID 37528559)
- [Aroclors co-treated with Hydrocarbons, Chlorinated co-treated with Hexachlorocyclohexane co-treated with Toxaphene co-treated with Chlordan] results in decreased expression of FBF1 mRNA (PMID 37528559)
- [Aroclors co-treated with Hydrocarbons, Chlorinated co-treated with Hexachlorocyclohexane co-treated with Toxaphene co-treated with Chlordan] results in increased expression of FBL mRNA (PMID 37528559)
- [Aroclors co-treated with Hydrocarbons, Chlorinated co-treated with Hexachlorocyclohexane co-treated with Toxaphene co-treated with Chlordan] results in decreased expression of FCHO1 mRNA (PMID 37528559)
- [Aroclors co-treated with Hydrocarbons, Chlorinated co-treated with Hexachlorocyclohexane co-treated with Toxaphene co-treated with Chlordan] results in increased expression of FGD4A mRNA (PMID 37528559)
- [Aroclors co-treated with Hydrocarbons, Chlorinated co-treated with Hexachlorocyclohexane co-treated with Toxaphene co-treated with Chlordan] results in decreased expression of FGFR1A mRNA (PMID 37528559)
- [Aroclors co-treated with Hydrocarbons, Chlorinated co-treated with Hexachlorocyclohexane co-treated with Toxaphene co-treated with Chlordan] results in decreased expression of FIRRM mRNA (PMID 37528559)
- [Aroclors co-treated with Hydrocarbons, Chlorinated co-treated with Hexachlorocyclohexane co-treated with Toxaphene co-treated with Chlordan] results in increased expression of FLOT1B mRNA (PMID 37528559)
- [Aroclors co-treated with Hydrocarbons, Chlorinated co-treated with Hexachlorocyclohexane co-treated with Toxaphene co-treated with Chlordan] results in increased expression of FMNL2A mRNA (PMID 37528559)
